Cyb5r1: innate immunity interactions
Curated in InnateDB. Organism: Mus musculus.

Complex of 291 interactors (physical association; G3bp1 rna, Mug1 rna, Sepsecs rna, Kif24 rna, Rtn3 rna, Tmem210 rna, Bpifb5 rna, Bcas1 rna, Mamld1 rna, 4933411K16Rik rna, Mfge8 rna, Tead3 rna, Cope rna, P4htm rna, Dnttip1 rna, Rab11fip2 rna, Dnajc10 rna, Src rna, Fbxo28 rna, Fstl4 rna, Mrpl15 rna, Zc3h10 rna, Mob3b rna, Mt4 rna, Bdkrb1 rna, Hmox1 rna, 6030452D12Rik rna, Ubr3 rna, Ikbke rna, Ctnna1 rna, Dcaf7 rna, Kndc1 rna, Camk1g rna, Dcaf5 rna, Hira rna, Ranbp2 rna, Kpnb1 rna, Mink1 rna, BC025446 rna, 1700019G17Rik rna, Ddx17 rna, Taar9 rna, Pgf rna, Mapk8ip2 rna, Rps2 rna, Slc25a4 rna, Chid1 rna, Slc25a1 rna, Pycrl rna, Tmprss3 rna, Gm6460 rna, Draxin rna, Tnxb rna, Fus rna, Rangap1 rna, Stk17b rna, Gtpbp6 rna, Fgfr4 rna, Miox rna, 2310061C15Rik rna, Tnrc6c rna, Nlrc5 rna, Epn1 rna, Dlst rna, Neu1 rna, Asb13 rna, Rere rna, Luc7l2 rna, Srsf1 rna, Ccnc rna, Ebf4 rna, Chd4 rna, Mknk2 rna, Hadh rna, Scarf2 rna, 2310036O22Rik rna, Acsf2 rna, Cxcr4 rna, Ddi2 rna, Mtch2 rna, Zfp692 rna, Ifngr2 rna, March6 rna, Rundc3a rna, Snhg3 rna, Kpna2 rna, Sox15 rna, BC005537 rna, Hdac10 rna, Pcsk7 rna, Npm3 rna, Pfkl rna, Gabarap rna, Serpina10 rna, Ddx51 rna, Sdk2 rna, Csnk1g2 rna, Pi4ka rna, Rnf115 rna, Sumo3 rna, Gnpat rna, Masp2 rna, Tbrg4 rna, Vamp2 rna, Sdf2l1 rna, Alg9 rna, Cth rna, Parvg rna, Tssk5 rna, Sh3rf1 rna, Zranb2 rna, Sec24c rna, Recql5 rna, Psmd6 rna, Parl rna, Rsl24d1 rna, Rnf5 rna, Mdn1 rna, Rab4b rna, Rexo1 rna, Thumpd3 rna, Atp13a2 rna, Pou2af1 rna, Timm23 rna, Chd3 rna, Tmbim6 rna, Ifrd2 rna, Srsf5 rna, Gnas rna, Smg5 rna, Hnrnpab rna, Mal rna, Pex19 rna, Srpr rna, Rnf4 rna, Olfr1163 rna, Traf2 rna, Bap1 rna, Aspa rna, Shisa5 rna, Acaca rna, Ddx50 rna, Olfr684 rna, Rbx1 rna, Coq6 rna, Dtnb rna, Eif4g1 rna, Morc2a rna, Opn5 rna, Anapc2 rna, Lrrc33 rna, Rabggtb rna, Pdia6 rna, Tcf3 rna, Glt8d1 rna, Wdr61 rna, Inhbb rna, Adnp2 rna, Ilf3 rna, Ubp1 rna, Ranbp3 rna, R3hdm1 rna, Mcm7 rna, Xrn2 rna, Hiat1 rna, Mcm4 rna, Pa2g4 rna, P2rx4 rna, Dand5 rna, Slc29a1 rna, Elovl1 rna, Ccna2 rna, Rbm38 rna, Dtymk rna, Appbp2 rna, ORF61 rna, Mef2d rna, Mkrn1 rna, Tkt rna, Ddx49 rna, Dgkz rna, Amy1 rna, Nat10 rna, Ankzf1 rna, Cabin1 rna, Ptp4a2 rna, Lactb2 rna, Pml rna, Imp3 rna, Polr2d rna, Bst2 rna, Emd rna, 2010204K13Rik rna, D4Wsu53e rna, Lrrc71 rna, Rcl1 rna, Arhgap23 rna, Ahcy rna, Bhlhe40 rna, Cyb5r1 rna, Bag3 rna, Ivns1abp rna, Lphn1 rna, Ak2 rna, Spcs3 rna, Tug1 rna, Nedd8 rna, B4galt1 rna, Pitpnm2 rna, 2410001C21Rik rna, Actc1 rna, Rasal1 rna, Rnf123 rna, TDPOZ1 rna, 1300001I01Rik rna, Xrcc6bp1 rna, Rer1 rna, Cyb5b rna, Pcnp rna, Stmn1 rna, Nup62 rna, Gna11 rna, Ncapd2 rna, Dpp7 rna, Vipas39 rna, Arfgap1 rna, Cd72 rna, Mll2 rna, Klhdc2 rna, Mll3 rna, Rmnd1 rna, 2810008D09Rik rna, Wdr77 rna, Slc35c2 rna, Tlk2 rna, Pdcd6 rna, Irf3 rna, Rgl2 rna, Rrnad1 rna, Clk1 rna, BC005624 rna, Zcchc17 rna, Fermt3 rna, Dync1li1 rna, Ing4 rna, Ace rna, Mettl22 rna, Tef rna, Dnaja3 rna, Pafah1b3 rna, Pdcd11 rna, Atp2a1 rna, Sall1 rna, Ctsa rna, Atg4d rna, Rbm6 rna, Slc25a12 rna, Psmb7 rna, Dctn2 rna, Ino80 rna, Chtop rna, Fbxl3 rna, Bmi1 rna, Csnk1d rna, Arl1 rna, Clcn4-2 rna, Tuba3a rna, Oxct1 rna, Trim25 rna, Tbc1d23 rna, Pnp rna, Mbtd1 rna, Trim11 rna, Akt3 rna, Kif1c rna, Prpsap1 rna, Smap2 rna, Larp1 rna, Olfr456 rna, Supt4h1 rna, Spata2 rna, Uhrf1bp1l rna, Sae1 rna). rna immunoprecipitation, B cell, spleen, PMID 23553835